Relations of Homo sapiens CADM2-AS2 in Comparative Toxicogenomics Database, through Pathway Commons

CADM2-AS2 is affected by aflatoxin B1 [PMID 30157460].